lysine-N-methylase
KEGG ortholog K18475
Symbol: fliB
EC: 2.1.1.-

Functional classification:
KEGG Orthology (KO) > Brite Hierarchies > Protein families: signaling and cellular processes > Bacterial motility proteins
Bacterial motility proteins > Flagellar system > Flagellar assembly proteins > Filament

References:
Burnens AP et al. The flagellin N-methylase gene fliB and an adjacent serovar-specific IS200 element in Salmonella typhimurium. Microbiology 143 ( Pt 5):1539-47 (1997) PMID:9168604
